MNXR168849: reaction in the MetaNetX namespace

Reaction: AH2 (MNXM1105763) + 3-oxochola-4,17-dien-22-oyl-CoA (MNXM1363383) = A (MNXM35) + 3-oxochol-4-en-22-oyl-CoA (MNXM6835)
Not balanced or not checked.
Compounds:
- AH2 (MNXM1105763; chebi:17499), H4*, charge 0, SMILES [H][*]([H])([H])[H]
- 3-oxochola-4,17-dien-22-oyl-CoA (MNXM1363383; chebi:86020), C43H60N7O18P3S, charge -4, SMILES CC(C(=O)SCCNC(=O)CCNC(=O)[C@H](O)C(C)(C)COP(=O)([O-])OP(=O)([O-])OC[C@H]1O[C@@H](N2C=NC3=C2N=CN=C3N)[C@H](O)[C@@H]1OP(=O)([O-])[O-])=C1CC[C@H]2[C@@H]3CCC4=CC(=O)CC[C@]4(C)[C@H]3CC[C@]12C
- A (MNXM35; chebi:13193), H4*, charge 0, SMILES [H][*]([H])([H])[H]
- 3-oxochol-4-en-22-oyl-CoA (MNXM6835; chebi:83792), C43H62N7O18P3S, charge -4, SMILES C[C@H](C(=O)SCCNC(=O)CCNC(=O)[C@H](O)C(C)(C)COP(=O)([O-])OP(=O)([O-])OC[C@H]1O[C@@H](N2C=NC3=C2N=CN=C3N)[C@H](O)[C@@H]1OP(=O)([O-])[O-])[C@H]1CC[C@H]2[C@@H]3CCC4=CC(=O)CC[C@]4(C)[C@H]3CC[C@]12C

The same reaction in each source database:
- Rhea 46324: 3-oxochol-4-en-22-oyl-CoA + A = 3-oxochola-4,17-dien-22-oyl-CoA + AH2
